Regulated operon: yflA
Species: Bacillus subtilis 168
Database: DBTBS 4.1

Genes
Genes Synonyms Direction Genome position Function COG ID
yflA
+ 844770..846185 COG1115E

Operon evidence: Northern blotting; downstream genes are on the opposite strand
Reference: BSORF

Promoters

Binding factor Regulation Location Absolute position Binding seq.(cis-element) Experimental evidence
SigB Promoter -37:+5 844711..844752 AAAGGTTTATGTTTTTCCATCTATGGGAAATGATTCATAAAC Petersohn A, et al. (1999): HB PE

Terminator

Terminator sequence Absolute position Position from stop codon Free energy [kcal/mol] Downstream of
ATACATGGCTTTCGGGTCGATTTTTGAGTGTAAAA
     >>>>>    <<<<<
846367..846380
182..195
-7.1
yflA
